Heme A biosynthesis in Ruegeria sp. (strain TM1040) (Silicibacter sp.)

Class: Porphyrin-containing compound metabolism

Sub-pathway: heme A from heme O
Step 1 of 1: Heme A synthase, gene ctaA (TM1040_1335), UniProt Q1GGZ8, EC 1.17.99.9
  Fe(II)-heme o + 2 A + H2O => Fe(II)-heme a + 2 AH2 [RHEA:63388]
  Cofactors: heme b
  Location: Cell membrane; Multi-pass membrane protein
  Evidence for the pathway: by sequence model
